PRND: pathway-derived functional interactions
Reactome functional interaction network. Organism: Homo sapiens.

- PRND is acted on by [catalysis] GPLD1.